MNXR198192: leucocyanidin,2-oxoglutarate:oxygen oxidoreductase

Reaction: 2-oxoglutarate + (2R,3S,4S)-leucocyanidin + O2 = cyanidin + CO2 + H(+) + succinate + 2 H2O
Mass and charge balanced.
Compounds:
- 2-oxoglutarate (MNXM1368744; chebi:16810), C5H4O5, charge -2, SMILES O=C([O-])CCC(=O)C(=O)[O-]
- (2R,3S,4S)-leucocyanidin (MNXM727079; chebi:11412), C15H14O7, charge 0, SMILES OC1=CC(O)=C2C(=C1)O[C@H](C1=CC(O)=C(O)C=C1)[C@@H](O)[C@H]2O
- O2 (MNXM735438; chebi:15379), O2, charge 0, SMILES O=O
- cyanidin (MNXM1372542; chebi:71682), C15H9O6, charge -1, SMILES [O-]C1=CC(O)=CC2=[O+]C(C3=CC(O)=C(O)C=C3)=C([O-])C=C12
- CO2 (MNXM13; chebi:16526), CO2, charge 0, SMILES O=C=O
- H(+) (MNXM1; mnx:PROTON), H, charge 1, SMILES [H+]
- succinate (MNXM25; chebi:30031), C4H4O4, charge -2, SMILES O=C([O-])CCC(=O)[O-]
- H2O (WATER; mnx:WATER), H2O, charge 0, SMILES [H]O[H]
EC numbers: 1.14.20.4 (anthocyanidin synthase)

The same reaction in each source database:
- KEGG R05036 (leucocyanidin,2-oxoglutarate:oxygen oxidoreductase): Cyanidin + Succinate + CO2 + 2 H2O <=> Leucocyanidin + 2-Oxoglutarate + Oxygen + H+
